Very-long-chain (3R)-3-hydroxyacyl-[acyl-carrier protein] dehydratase 3 (gene PTPLAD1, UniProt Q9P035, HMDBP09066, locus 15q22.2); also called B-ind1, Butyrate-induced protein 1, HACD3, Protein tyrosine phosphatase-like protein PTPLAD1, Protein-tyrosine phosphatase-like A domain-containing protein 1, hB-ind1, 3-hydroxyacyl-CoA dehydratase 3

Organism: Homo sapiens
EC: 4.2.1.134
Location: Endoplasmic reticulum membrane; Multi-pass membrane protein
General function: Involved in GTPase activator activity
Specific function: Responsible for the dehydration step in very long-chain fatty acid (VLCFA) synthesis. Involved in Rac1-signaling pathways leading to the modulation of gene expression.
Domains: CS (PF04969), PTPLA (PF04387)

Reactions
A very-long-chain (3R)-3-hydroxyacyl-[acyl-carrier protein] = a very-long-chain trans-2,3-dehydroacyl-[acyl-carrier protein] + Water (experimental data)

Associated metabolites
Sodium; Water

Gene Ontology
Biological process: Rho protein signal transduction; Rac protein signal transduction; I-kappaB kinase/NF-kappaB cascade; activation of JUN kinase activity; fatty acid biosynthetic process
Cellular component: endoplasmic reticulum membrane; integral to membrane
Molecular function: lyase activity; GTPase activator activity

References
PMID 14702039, PMID 15489334, PMID 18669648, PMID 18691976, PMID 19369195, PMID 17081983, PMID 17924679, PMID 19413330, PMID 18220336, PMID 11042152, PMID 18318008, PMID 16565220, PMID 10747961, PMID 16516406, PMID 16638134, PMID 18554506